Curated chemical-gene interactions, Comparative Toxicogenomics Database
Organism: Cricetulus griseus

Effects on cell and tissue processes:
- the compound results in increased cell death, in Lung, Cell Line (PMID 8861779)
- the compound results in decreased DNA synthesis involved in DNA replication, in Lung, Fibroblasts, Cell Line (PMID 3343983)
- the compound results in decreased DNA synthesis involved in UV-damage excision repair, in Lung, Fibroblasts, Cell Line (PMID 3343983)
- the compound results in increased mitotic cell cycle, in Lung, Cell Line (PMID 8861779)
- the compound results in increased replication-born double-strand break repair via sister chromatid exchange, in Lung, Fibroblasts, Cell Line (PMID 3343983)

Compound: Acetaminophen (MeSH D000082)
